PPFIA2 (protein tyrosine phosphatase, receptor type, f polypeptide (PTPRF), interacting protein (liprin), alpha 2)
Signalling relations curated in SPIKE. Organism: Homo sapiens.

Interacts with: PPFIA1 (IP) [PMID 16713569]; CDC5L (Y2H) [PMID 17145710]